# Q6GMX4
Organism: Homo sapiens

Complexes listed under this subunit:
Q6GMX4, S6B2B6 [PDB; PDB:5w6c]